Pathway figure: Schematic depicting the dependence of both vascular shear stress and endothelial insulin signaling on the phosphatidylinositol-4,5-bisphosphate 3-kinase (PI3K)/protein kinase B (Akt)/nitric oxide (NO) pathway signaling cascade
Paper: Exercise and Vascular Insulin Sensitivity in Skeletal Muscle and Brain. T. Dylan Olver, et al. Exerc Sport Sci Rev. ;47(2):66-74. PMC6424136, F2
Candidate Homo sapiens genes, from OCR of the figure and alias matching: KRIT1, PRKG1, GC, EDN1, MAPK14, MAPK3, MAPK8, MAPK11, MAPK13, MAPK12, MAPK1, MAPK9, MAPK10, MAK, AKT2, AKT3, AKT1, PIK3CA, PIK3CG, PIK3R3, PIK3R4, PIK3CB, PIK3CD, PIK3R5, PIK3R6, IRS2, PLP2, PIP

Caption: Schematic depicting the dependence of both vascular shear stress and endothelial insulin signaling on the phosphatidylinositol-4,5-bisphosphate 3-kinase (PI3K)/protein kinase B (Akt)/nitric oxide (NO) pathway signaling cascade. Briefly, vascular shear stress causes the deformation of luminal endothelial mechanoreceptors/glycocalyx which stimulate intracellular activation of the PI3K/Akt/NO pathway and insulin stimulates activation of both the endothelial PI3K/Akt/NO and the mitogen activated protein kinase (MAPK)/endothelin-1 (ET-1) pathway. The vascular actions of insulin are influenced by the balance between the two pathways. The dependence of both vascular shear stress and endothelial insulin signaling on the PI3K/Akt/NO pathway raises the possibility that vascular shear stress enhances vascular insulin sensitivity by promoting activation of the PI3K/Akt/NO pathway. VASC=vascular, IRS1/2=insulin receptor substrate 1/2, ETA/B=endothelin receptor, CaM=calcium calmodulin complex, cyt=cytosolic, PIP=phosphatidylinositol 4,5-phosphate, GC=guanylate cyclase, PDE5=phosphodiesterase 5, eNOS=endothelial NO synthase, O2=oxygen, BH4=tetrahydrobiopterin, P=phosphorylated.
